MNXR131170: 4-hydroxyacetophenone monooxygenase

Reaction: Unknown + NADP(+) + H2O = Bicyclohept-2-en-6-one + O2 + NADPH
Not balanced or not checked.
EC numbers: 1.14.13.84 (4-hydroxyacetophenone monooxygenase)

The same reaction in each source database:
- SABIO-RK 12221: H+ + NADPH + O2 + Bicyclohept-2-en-6-one = Unknown + H2O + NADP+
